Phosphatidylethanolamine biosynthesis in Bordetella bronchiseptica (strain ATCC BAA-588 / NCTC 13252 / RB50) (Alcaligenes bronchisepticus)

Class: Phospholipid metabolism

Sub-pathway: phosphatidylethanolamine from CDP-diacylglycerol
Step 2 of 2: Phosphatidylserine decarboxylase proenzyme, gene psd (BB2894), UniProt Q7WIF7, EC 4.1.1.65
  a 1,2-diacyl-sn-glycero-3-phospho-L-serine + H(+) = a 1,2-diacyl-sn-glycero-3-phosphoethanolamine + CO2 [RHEA:20828]
  Cofactors: pyruvate
  Location: Cell membrane; Peripheral membrane protein
  Function: Catalyzes the formation of phosphatidylethanolamine (PtdEtn) from phosphatidylserine (PtdSer).
  Evidence for the pathway: by sequence model
